# GDP-L-fucose + Lc4Cer <=> GDP + Fuc-Lc4Cer
KEGG reaction R06155

Equation
GDP-L-fucose + Lc4Cer <=> GDP + Fuc-Lc4Cer

Pathways
Glycosphingolipid biosynthesis - lacto and neolacto series (map00601)
Metabolic pathways (map01100)

Enzymes
3-galactosyl-N-acetylglucosaminide 4-alpha-L-fucosyltransferase (EC 2.4.1.65)

Orthologs
galactoside 3(4)-fucosyltransferase 3 (FUT3, K00716): human FUT3

Comment
FUT3
